BMS 191095
Rattus norvegicus, Comparative Toxicogenomics Database, MeSH C428117

BMS 191095 results in increased phosphorylation of protein:
- Akt1, Gsk3b (PMID 18212794)

BMS 191095 results in increased expression of mRNA:
- Cat (PMID 18212794)

BMS 191095 results in increased expression of protein:
- Cat (PMID 18212794)

Interactions in context:
- [Amitrole results in decreased activity of CAT protein] which results in decreased susceptibility to BMS 191095 (PMID 18212794)
